MNXR118846: reaction in the MetaNetX namespace

Reaction: 14alpha-hydroxy-cholesta-4,7-diene-3,6-dione + H(+) + NADPH = 3-dehydro-2,22,25-deoxyecdysone + NADP(+)
Mass and charge balanced.
Compounds:
- 14alpha-hydroxy-cholesta-4,7-diene-3,6-dione (MNXM147688; metacycM:CPD-15501), C27H40O3, charge 0, SMILES CC(C)CCC[C@@H](C)[C@H]1CC[C@@]2(O)C3=CC(=O)C4=CC(=O)CC[C@]4(C)[C@H]3CC[C@]12C
- H(+) (MNXM1; mnx:PROTON), H, charge 1, SMILES [H+]
- NADPH (MNXM738702; chebi:57783), C21H26N7O17P3, charge -4, SMILES NC(=O)C1=CN([C@@H]2O[C@H](COP(=O)([O-])OP(=O)([O-])OC[C@H]3O[C@@H](N4C=NC5=C4N=CN=C5N)[C@H](OP(=O)([O-])[O-])[C@@H]3O)[C@@H](O)[C@H]2O)C=CC1
- 3-dehydro-2,22,25-deoxyecdysone (MNXM5425; chebi:80541), C27H42O3, charge 0, SMILES CC(C)CCC[C@@H](C)[C@H]1CC[C@@]2(O)C3=CC(=O)[C@@H]4CC(=O)CC[C@]4(C)[C@H]3CC[C@]12C
- NADP(+) (MNXM5; chebi:58349), C21H25N7O17P3, charge -3, SMILES NC(=O)C1=CC=C[N+]([C@@H]2O[C@H](COP(=O)([O-])OP(=O)([O-])OC[C@H]3O[C@@H](N4C=NC5=C4N=CN=C5N)[C@H](OP(=O)([O-])[O-])[C@@H]3O)[C@@H](O)[C@H]2O)=C1
EC numbers: 1.3.1

The same reaction in each source database:
- MetaCyc RXN-14675: 14alpha-hydroxy-cholesta-4,7-diene-3,6-dione + NADPH + H+ => 3-dehydro-2,22,25-deoxyecdysone + NADP+
- ModelSEED rxn46190: NADPH + H+ + 14alpha-hydroxy-cholesta-4,7-diene-3,6-dione = NADP + Diketol
